Equation: isoorientin + O2 = 3''-dehydroisoorientin + H2O2
Left side:
- isoorientin [isoorientin(1−)]: CHEBI:58333; formula C21H19O11, charge -1; SMILES O=c1cc(-c2ccc(O)c(O)c2)oc2cc([O-])c([C@@H]3O[C@H](CO)[C@@H](O)[C@H](O)[C@H]3O)c(O)c12
- O2 [dioxygen]: CHEBI:15379; formula O2, charge 0; SMILES O=O
Right side:
- 3''-dehydroisoorientin [3''-dehydroisoorientin(1−)]: CHEBI:194218; formula C21H17O11, charge -1; SMILES O=C1[C@@H](O)[C@H](c2c([O-])cc3oc(-c4ccc(O)c(O)c4)cc(=O)c3c2O)O[C@H](CO)[C@H]1O
- H2O2 [hydrogen peroxide]: CHEBI:16240; formula H2O2, charge 0; SMILES OO
Reaction SMILES (left to right): O=C1C=C(C2=CC(O)=C(O)C=C2)OC2=C1C(O)=C([C@@H]1O[C@H](CO)[C@@H](O)[C@H](O)[C@H]1O)C([O-])=C2.O=O>>O=C1C=C(C2=CC(O)=C(O)C=C2)OC2=C1C(O)=C([C@@H]1O[C@H](CO)[C@@H](O)C(=O)[C@H]1O)C([O-])=C2.[H]OO[H]
Status: approved, chemically balanced.

Enzymes curated in Swiss-Prot (3 proteins, 3 organisms):
- Arthrobacter globiformis (strain ATCC 8010 / DSM 20124 / JCM 1332 / NBRC 12137 / NCIMB 8907 / NRRL B-2979 / 168): carA (H0QPM2; experimental; PMID:34583991)
- Microbacterium sp: carA (P0DXE4; experimental; PMID:34583991)
- Microbacterium trichothecenolyticum (Aureobacterium trichothecenolyticum): carA (A0A0M2HFA3; experimental; PMID:34583991)

Literature: PMID:34583991

Enzyme classification: EC 1.1.3.50, C-glycoside oxidase
Cross-references: MetaCyc RXN-23816
Rhea entry RHEA:75259.
